SynGO synapse annotation of Rpl32
GO-CAM causal activity model. Organism: Mus musculus.
Rationale: 18/5/2018 Pim rule: NAS_CPLX_1 rationale: Ribosomes are present in the axonal compartment (Fig.1, RL22 used as marker protein using the RiboTag mouse line; electron and fluorescence microscopy) and protein translation is shown to occur in this compartment (PMID:27321671). RL32 is a generally accepted constituent of the ribosome. No functions of RL32 are known independent from the ribosomal complex. Inference to term "ribosome (GO:0005840)" part_of "presynapse (GO:0098793)" is trivial. C_ref CC: SynGO ID #1681 ("presynaptic ribosome") P_inf CC: SynGO ID #3166 P_inf CC additional: - Bayes et al.(2012), PMID:23071613, TableS1, prep:psd - Distler et al.(2014), PMID:25211037, Table S1, prep:synapse Complex membership: RL32 protein is a fixed member of the 60S ribosomal subunit complex. - Shown in crystal structure (PMID:28138070, see Fig.1, name: el32) - GO annotations to "structural constituent of ribosome (GO:0003735)" (ISO and IEA). Experimental description: "In-depth protein profiling of the postsynaptic density from mouse hippocampus using data-independent acquisition proteomics."
Gene products: Rpl32

Annotated activities:
1. activity of Rpl32 [author statement without traceable support: PMID 25211037]
   occurs in: ribosome (part of presynapse) [PMID 25211037]